# 2E. Tailless-like receptors
Class: nuclear hormone receptor

Members:
1. TLX: NR2E1 (nuclear receptor subfamily 2 group E member 1)
2. PNR: NR2E3 (nuclear receptor subfamily 2 group E member 3)